MNXR99378: Peroxisomal lumped long chain fatty acid oxidation

Reaction: NADH (MNXM10) + acetyl-CoA (MNXM1104266) + C11 (trimethyl) fatty acyl-coa (MNXM164610) + H2O2 (MNXM732620) = C13 (trimethyl) fatty acyl-coa (MNXM164613) + CoA (MNXM727276) + O2 (MNXM735438) + NAD(+) (MNXM8) + H2O (WATER)
Not balanced or not checked.
Compounds:
- NADH (MNXM10; chebi:57945), C21H27N7O14P2, charge -2, SMILES NC(=O)C1=CN([C@@H]2O[C@H](COP(=O)([O-])OP(=O)([O-])OC[C@H]3O[C@@H](N4C=NC5=C4N=CN=C5N)[C@H](O)[C@@H]3O)[C@@H](O)[C@H]2O)C=CC1
- acetyl-CoA (MNXM1104266; chebi:57288), C23H34N7O17P3S, charge -4, SMILES CC(=O)SCCNC(=O)CCNC(=O)[C@H](O)C(C)(C)COP(=O)([O-])OP(=O)([O-])OC[C@H]1O[C@@H](N2C=NC3=C2N=CN=C3N)[C@H](O)[C@@H]1OP(=O)([O-])[O-]
- C11 (trimethyl) fatty acyl-coa (MNXM164610; biggM:c11_trimethylcoa)
- H2O2 (MNXM732620; chebi:16240), H2O2, charge 0, SMILES [H]OO[H]
- C13 (trimethyl) fatty acyl-coa (MNXM164613; biggM:c13_trimethylcoa)
- CoA (MNXM727276; chebi:57287), C21H32N7O16P3S, charge -4, SMILES CC(C)(COP(=O)([O-])OP(=O)([O-])OC[C@H]1O[C@@H](N2C=NC3=C2N=CN=C3N)[C@H](O)[C@@H]1OP(=O)([O-])[O-])[C@@H](O)C(=O)NCCC(=O)NCCS
- O2 (MNXM735438; chebi:15379), O2, charge 0, SMILES O=O
- NAD(+) (MNXM8; chebi:57540), C21H26N7O14P2, charge -1, SMILES NC(=O)C1=CC=C[N+]([C@@H]2O[C@H](COP(=O)([O-])OP(=O)([O-])OC[C@H]3O[C@@H](N4C=NC5=C4N=CN=C5N)[C@H](O)[C@@H]3O)[C@@H](O)[C@H]2O)=C1
- H2O (WATER; mnx:WATER), H2O, charge 0, SMILES [H]O[H]

The same reaction in each source database:
- BiGG FAOXCPRIST2x (Peroxisomal lumped long chain fatty acid oxidation): Acetyl-CoA + Hydrogen peroxide + H+ + Nicotinamide adenine dinucleotide - reduced + C11 (trimethyl) fatty acyl-coa = Coenzyme A + H2O H2O + Nicotinamide adenine dinucleotide + O2 O2 + C13 (trimethyl) fatty acyl-coa
